Kinetic measurements of one enzymatic reaction
Mycoplasma mycoides: deoxyadenosine kinase (EC 2.7.1.76), dGUOK (Q93IG4). Source: Novel deoxynucleoside-phosphorylating enzymes in mycoplasmas: evidence for efficient utilization of deoxynucleosides (PMID 11737647).
  - forward direction; cofactor Mg2+; rate law Michaelis-Menten; recombinant; pH 7.4, 37 °C; Vmax 6.753e-05 ± 2.05e-06 mol s^-1 g^-1, concentration(dTTP) 2e-06 to 0.001 M, concentration(Deoxyadenosine) 0.00025 M, kcat/Km(dTTP) 2.6e+04 M^-1 s^-1, Km(dTTP) 6.3e-05 ± 7e-06 M, concentration(Mg2+) 0.001 M, kcat 1.64 s^-1
Mycoplasma mycoides: deoxyadenosine kinase (EC 2.7.1.76), dGUOK (Q93IG4). Source: Kinetic mechanism of deoxyadenosine kinase from Mycoplasma determined by surface plasmon resonance technology (PMID 16401080).
  - forward direction; cofactor Mg2+; rate law Michaelis-Menten; recombinant; pH 7.4, 22 °C; concentration(unknown compound) 0.02 mg/ml, Km(dTTP) 7.7e-05 ± 1.2e-05 M, concentration(Deoxyadenosine) 0.001 M, concentration(dTTP) 5e-06 to 0.002 M, concentration(Mg2+) 0.002 M

Reaction: dTTP + Deoxyadenosine <-> dAMP + TDP (SABIO-RK)